EEF1AKMT4 (Homo sapiens): relations recorded in Comparative Toxicogenomics Database

EEF1AKMT4 is affected by ivermectin [PMID 32959892]; sodium arsenite [PMID 34032870].